Globo-H
KEGG compound C22469
Also called: Fuc-alpha1->2Gal-beta1->3GalNAc-beta1->3Gal-alpha1->4Gal-beta1->4Glc-beta1->1'Cer

Properties:
  Formula: C57H99N2O32R

Pathways:
  Glycosphingolipid biosynthesis - globo and isoglobo series (map00603)
  Metabolic pathways (map01100)

Networks:
  Blood group carbohydrate antigen biosynthesis (nt06035)

Comment:
  Same as: G00099

Cross-references:
  PubChem: 497619828
